Cyclophosphamide
Canis lupus familiaris, Comparative Toxicogenomics Database, MeSH D003520

Interactions in context:
- CYP2B6 protein results in increased hydroxylation of Cyclophosphamide (PMID 16546968)
